# Dimethylaniline monooxygenase [N-oxide-forming] 3 (gene FMO3, UniProt Q9EQ76, HMDBP14193); also called Dimethylaniline oxidase 3, Hepatic flavin-containing monooxygenase 3, Trimethylamine monooxygenase, FMO 3

Organism: Rattus norvegicus
EC: 1.14.13.148, 1.14.13.32, 1.14.13.8
Specific function: Essential hepatic enzyme that catalyzes the oxygenation of a wide variety of nitrogen- and sulfur-containing compounds including drugs as well as dietary compounds. Plays an important role in the metabolism of trimethylamine (TMA), via the production of trimethylamine N-oxide (TMAO) metabolite. TMA is generated by the action of gut microbiota using dietary precursors such as choline, choline containing compounds, betaine or L-carnitine. By regulating TMAO concentration, FMO3 directly impacts both platelet responsiveness and rate of thrombus formation.
Domains: FMO-like (PF00743)

## Reactions
reaction R05623 (experimental data)
reaction R08266 (experimental data)

## Pathways
Drug metabolism - cytochrome P450 (map00982)

## Associated metabolites
S-Oxide

## Gene Ontology
Biological process: drug metabolic process
Cellular component: endoplasmic reticulum membrane; intracellular membrane-bounded organelle; integral to membrane
Molecular function: amino acid binding; monooxygenase activity; flavin adenine dinucleotide binding; NADP binding; N,N-dimethylaniline monooxygenase activity; trimethylamine monooxygenase activity

## References
PMID 15489334, PMID 11414682, PMID 3739217, PMID 7736906, PMID 19307449